MNXR131448: D-arabinose 1-dehydrogenase (NAD(+))

Reaction: NADH (MNXM10) + Unknown (MNXM1104963) = aldehydo-L-gulose (MNXM735565) + NAD(+) (MNXM8)
Not balanced or not checked.
EC numbers: 1.1.1.116 (D-arabinose 1-dehydrogenase (NAD(+)))

The same reaction in each source database:
- SABIO-RK 12689: NAD+ + L-Gulose = Unknown + NADH + H+
